Smoothened (SMO) activation by cholesterol triggers a signaling that promotes (1) GLI2 transcription activator activity via phosphorylation of GLI2 by STK36 and (2) inhibits the smoothened signaling inhibitor GPR161 (Human).
GO-CAM causal activity model. Organism: Homo sapiens.
Gene products: ADCY3, CDK1, GLI2, GNAI1, GNAS, GPR161, PRKACA, SMO, STK36, SUFU, ULK4

Activities in causal order:
1. G protein-coupled receptor activity, enabled by SMO [PMID 31168089]
   input: GNAI1 [PMID 31168089]
   occurs in: non-motile cilium membrane [PMID 22072986]
   part of: smoothened signaling pathway [PMID 31168089]
   small-molecule activator (+): cholesterol
   directly positively regulates (+) step 7 (GNAI1 G protein activity) [PMID 31168089]; step 2 (ULK4 protein-macromolecule adaptor activity) [PMID 31168089]
   indirectly negatively regulates (-) step 9 (GPR161 G protein-coupled receptor activity) [PMID 31168089]

2. protein-macromolecule adaptor activity, enabled by ULK4 [PMID 38096226]
   input: STK36 [PMID 38096226]; GLI2 [PMID 38096226]
   occurs in: ciliary tip [PMID 38096226]
   part of: positive regulation of smoothened signaling pathway [PMID 38096226]
   provides input for step 3 (STK36 protein serine/threonine kinase activity) [PMID 38096226]

3. protein serine/threonine kinase activity, enabled by STK36 [PMID 38096226]
   input: GLI2 [PMID 38096226]
   occurs in: ciliary tip [PMID 38096226]
   part of: positive regulation of smoothened signaling pathway [PMID 38096226]
   provides input for step 4 (CDK1 protein serine/threonine kinase activity) [PMID 38096226]

4. protein serine/threonine kinase activity, enabled by CDK1 [PMID 31279575]
   input: GLI2 [PMID 31279575]
   part of: positive regulation of smoothened signaling pathway [PMID 31279575]
   directly negatively regulates (-) step 5 (SUFU protein sequestering activity) [PMID 31279575]

5. protein sequestering activity, enabled by SUFU [PMID 38968120]
   input: GLI2 [PMID 38968120]
   occurs in: cytoplasm [PMID 10559945]
   part of: negative regulation of smoothened signaling pathway [PMID 38968120]
   directly negatively regulates (-) step 6 (GLI2 DNA-binding transcription activator activity, RNA polymerase II-specific) [PMID 38968120]

6. DNA-binding transcription activator activity, RNA polymerase II-specific, enabled by GLI2 [PMID 15994174]
   occurs in: nucleus [PMID 38968120]
   part of: smoothened signaling pathway [PMID 38968120]

7. G protein activity, enabled by GNAI1 [PMID 33762731]
   occurs in: cytoplasmic side of plasma membrane [PMID 12135370]
   part of: adenylate cyclase-inhibiting G protein-coupled receptor signaling pathway [PMID 34239069]
   directly negatively regulates (-) step 8 (ADCY3 adenylate cyclase activity) [PMID 33762731]

8. adenylate cyclase activity, enabled by ADCY3 [GO_REF:0000024]
   occurs in: non-motile cilium membrane [PMID 29311635]
   output: 3',5'-cyclic AMP [GO_REF:0000024]
   part of: adenylate cyclase-activating G protein-coupled receptor signaling pathway [GO_REF:0000024]

9. G protein-coupled receptor activity, enabled by GPR161 [PMID 38326651]
   input: GNAS [PMID 38326651]
   occurs in: non-motile cilium membrane [PMID 40384633]
   part of: adenylate cyclase-activating G protein-coupled receptor signaling pathway (part of negative regulation of smoothened signaling pathway) [PMID 38326651]

10. protein sequestering activity, enabled by SMO [PMID 39138140]
   input: PRKACA [PMID 39138140]
   occurs in: non-motile cilium membrane [PMID 22072986]
   part of: smoothened signaling pathway [PMID 39138140]
   directly negatively regulates (-) step 11 (PRKACA cAMP-dependent protein kinase activity) [PMID 39138140]

11. cAMP-dependent protein kinase activity, enabled by PRKACA [PMID 16705181]
   part of: negative regulation of smoothened signaling pathway [PMID 16705181]
   small-molecule activator (+): 3',5'-cyclic AMP